Relations of Homo sapiens ALDH1L1 in Comparative Toxicogenomics Database, through Pathway Commons
This database curates links between chemicals and genes. Its gene-to-gene pairs are inferred by rule, often only because both genes are linked to the same chemical, so the cited papers may not show a direct effect.

ALDH1L1 catalyses a step that follows the step catalysed by SLC19A1 [PMID 16627483, 16750224, 16900951].
ALDH1L1 changes the state of MTR [PMID 16627483, 17477549].
ALDH1L1 controls consumption of folic acid [PMID 16627483].
ALDH1L1 controls production of 5-methyltetrahydrofolic acid [PMID 16627483].
ALDH1L1 has its expression controlled by INS [PMID 28628672]; TGFB1 [PMID 30165855].
ALDH1L1 is affected by 17beta-estradiol [PMID 30165855]; 3-isobutyl-1-methyl-7H-xanthine [PMID 28628672]; 4,4'-sulfonyldiphenol [PMID 27685785, 34186270]; Bisphenol B [PMID 34186270]; CGP 52608 [PMID 28238834]; S-(1,2-dichlorovinyl)-L-cysteine [PMID 35811015]; acrolein [PMID 32699268]; acrylamide [PMID 32763439]; aflatoxin B1 [PMID 19770486, 20106945, 27153756, 30157460]; alpha-pinene [PMID 32699268]; azathioprine [PMID 22623647]; benzo[a]pyrene [PMID 19770486, 21632981, 27901495, 32234424, 32717239, 33278487]; benzo[e]pyrene [PMID 30157460]; bisphenol A [PMID 30903817, 34186270]; bisphenol F [PMID 34186270]; copper(II) sulfate [PMID 19549813]; cyclosporin A [PMID 20106945, 25562108]; dexamethasone [PMID 25047013, 28628672]; indometacin [PMID 28628672]; leflunomide [PMID 28988120]; lipopolysaccharide [PMID 35811015]; methapyrilene [PMID 30157460]; nickel atom [PMID 24768652, 25583101]; ozone [PMID 32699268]; paracetamol [PMID 29067470].
ALDH1L1 is affected by phenobarbital [PMID 35881160]; propanal [PMID 26079696]; quinolin-8-ol [PMID 21632981]; silicon dioxide [PMID 25895662]; sodium arsenite [PMID 21457566]; valproic acid [PMID 29154799]; volatile organic compound [PMID 32699268].
ALDH1L1 is in a complex with RORA.